Reaction: Beta alanylL glycine [side 1] = Beta alanylL glycine [side 2]
Mass and charge balanced. Transport between compartments.
Compounds:
- Beta alanylL glycine (MNXM1092593; biggM:balagly)

The same reaction in each source database:
- BiGG: Beta alanylL glycine [periplasm] = Beta alanylL glycine [extracellular]
- BiGG: Beta alanylL glycine [model boundary] = Beta alanylL glycine [extracellular]

Names: Beta alanyl L glycine transport via diffusion extracellular to periplasm; Beta alanyl L glycine exchange

Source identifiers: BiGG BALAGLYtex, BiGG EX_balagly_e
MetaNetX MNXR154848
